Pathway figure: Exosomes influence HBV infection through regulating immune responses
Paper: Exosome in HBV infection: current concepts and future perspectives. XueLan Yuan, et al. Front Cell Infect Microbiol. 2025;15(NA). PMC12325331, F2
Possible Homo sapiens genes, matched automatically to the figure's text: CD274, MIR21, IL12A, IL12B, CISH, JAK1, JAK2, JAK3, TYK2, SOAT1, STAT1, STAT2, STAT3, STAT4, STAT6, STAT5A, STAT5B, IL6, PIK3CA, PIK3CB, PIK3CD, PIK3CG, PIK3R3, PIK3R4, PIK3R5, PIK3R6, PIK3R1, PIK3R2, AKT1, AKT2, AKT3, HAVCR1, CD58, AGR3, NBPF15, IFNA1

Caption: Exosomes influence HBV infection through regulating immune responses. This schematic illustrates the molecular mechanisms by which hepatitis B virus (HBV) modulates host immune responses through microRNAs (miRNAs) and key signaling pathways at the cellular level. Upper right panel: After HBV infection, liver immune cells such as monocytes, macrophages, and dendritic cells (DCs) produce microRNAs including miR-29 and miR-21, which are loaded into EVs. These miRNAs inhibit the expression of interleukin-12 (IL-12), leading to suppressed immune responses and facilitating enhanced HBV infection. In addition, the expression of programmed death-ligand 1 (PD-L1) is promoted by EVs released from HBV-infected cells, further contributing to immune evasion. Lower panel: EVs loaded with HBV-derived microRNAs (e.g., HBV-miR-3) and host microRNAs (such as miR-106b-3p) impact immune pathways within liver cells. HBV-miR-3 upregulates suppressor of cytokine signaling 5 (SOCS5), which suppresses the Janus kinase/signal transducer and activator of transcription (JAK/STAT) signaling pathway, while miR-106b-3p inhibits the phosphoinositide 3-kinase/protein kinase B (PI3K/AKT) pathway. Both mechanisms synergistically enhance the production of interferons, including interferon-gamma (IFN-γ) and interleukin-6 (IL-6), thereby promoting immune responses and inhibiting HBV infection. The interaction between T-cell immunoglobulin and mucin-domain containing-1 (TIM-1) and exosome-associated antigen 3 (Ag3) further stimulates the production of interferon-alpha (IFN-α)
